A KEGG ortholog group

Name of this ortholog: anti-repressor of SlrR
KEGG ortholog K19432
Symbol: slrA

Genes in model organisms:
Bacillus subtilis subsp. subtilis 168: slrA
